One subsystem of iMM904, a genome-scale metabolic model of Saccharomyces cerevisiae S288C: 14 reactions and 11 genes.

1. Acid phosphatase  extracellular  secreted, EC 3.1.3.102, 3.1.3.2
   FMN + H2O => Phosphate + Riboflavin  (extracellular space)
   Genes: PHO5 [YBR093C] or PHO11 [YAR071W]
   Rhea 35590, 35589; KEGG R00548; MetaNetX MNXR95393

2. 3,4-Dihydroxy-2-butanone-4-phosphate synthase, EC 4.1.99.12
   D-Ribulose 5-phosphate => 3,4-dihydroxy-2-butanone 4-phosphate + Formate + H+  (cytosol)
   Genes: RIB3 [YDR487C]
   KEGG R07281; MetaNetX MNXR97178

3. Riboflavin synthase, EC 2.5.1.9, 2.5.1.78
   4-(1-D-Ribitylamino)-5-aminouracil + 3,4-dihydroxy-2-butanone 4-phosphate => 6,7-Dimethyl-8-(1-D-ribityl)lumazine + 2 H2O + Phosphate  (cytosol)
   Genes: RIB4 [YOL143C]
   KEGG R04457; MetaNetX MNXR97501

4. Riboflavin synthase, EC 2.5.1.9
   2 6,7-Dimethyl-8-(1-D-ribityl)lumazine => 4-(1-D-Ribitylamino)-5-aminouracil + Riboflavin  (cytosol)
   Genes: RIB5 [YBR256C]
   Rhea 20773, 20774; KEGG R00066; MetaNetX MNXR103430

5. Riboflavin kinase, EC 2.7.1.26
   ATP + Riboflavin => ADP + FMN + H+  (cytosol)
   Genes: FMN1 [YDR236C]
   Rhea 14360, 14359; KEGG R00549; MetaNetX MNXR103429

6. FMN adenylyltransferase, EC 2.7.7.2
   ATP + FMN + H+ => FAD + Diphosphate  (cytosol)
   Genes: FAD1 [YDL045C]
   Rhea 17239, 17240; KEGG R00161; MetaNetX MNXR95501

7. FMN reductase, EC 1.5.1.41, 1.5.1.42, 1.5.1.36, 1.5.1.39, 1.5.1.-
   FMN + H+ + NADH => Reduced FMN + NAD+  (cytosol)
   Genes: LOT6 [YLR011W]
   Rhea 21620, 21622; KEGG R05705; MetaNetX MNXR99607

8. FMN reductase, EC 1.5.1.38, 1.5.1.39, 1.5.1.-
   FMN + H+ + NADPH => Reduced FMN + NADP+  (cytosol)
   Genes: LOT6 [YLR011W]
   Rhea 21625, 50759; KEGG R05706; MetaNetX MNXR99597

9. GTP cyclohydrolase II
   GTP + 3 H2O => 2 5 Diamino 6 hydroxy 4 5 phosphoribosylamino pyrimidine + Formate + 2 H+ + Diphosphate  (cytosol)
   Genes: RIB1 [YBL033C]
   MetaNetX MNXR100454

10. 2 5 diamino 6 ribosylamino 4 3H  pyrimidinone 5  phosphate reductase  nadph
   2 5 Diamino 6 hydroxy 4 5 phosphoribosylamino pyrimidine + H+ + NADPH => 2 5 diamino 6 ribitylamino 4 3H pyrimidinone 5 phosphate + NADP+  (cytosol)
   Genes: RIB7 [YBR153W]
   MetaNetX MNXR97786

11. 2 5 diamino 6 ribitylamino 4 3H  pyrimidinone 5  phosphate deaminase
   2 5 diamino 6 ribitylamino 4 3H pyrimidinone 5 phosphate + H2O + H+ => 5-Amino-6-(5'-phosphoribitylamino)uracil + Ammonium  (cytosol)
   Genes: RIB2 [YOL066C]
   MetaNetX MNXR97788

12. Pyrimidine phosphatase, EC 3.1.3.104, 3.1.3.-
   5-Amino-6-(5'-phosphoribitylamino)uracil + H2O => 4-(1-D-Ribitylamino)-5-aminouracil + Phosphate  (cytosol)
   Rhea 25197, 25200; KEGG R07280; MetaNetX MNXR96145

13. Riboflavin kinase  mitochondrial, EC 2.7.1.26
   ATP + Riboflavin => ADP + FMN + H+  (mitochondria)
   Genes: FMN1 [YDR236C]
   Rhea 14360, 14359; KEGG R00549; MetaNetX MNXR103429

14. FMN adenylyltransferase, EC 2.7.7.2
   ATP + FMN + H+ => FAD + Diphosphate  (mitochondria)
   Rhea 17239, 17240; KEGG R00161; MetaNetX MNXR95501

Subsystem: Riboflavin Metabolism